Anks4b (MGI:MGI:1919324)
GO-CAM causal activity model. Organism: Mus musculus.

Annotated activities:
- Anks4b acts causally upstream of or within response to endoplasmic reticulum stress [mutant phenotype: PMID 22589549]
- Anks4b has protein binding; input Ush1c [physical interaction: PMID 15461667]
- Anks4b has protein binding; input Hspa5 [physical interaction: PMID 22589549]
Other statements:
- Anks4b (located in endoplasmic reticulum membrane) [direct assay: PMID 22589549]
- Anks4b (located in plasma membrane (part of epithelial cell; part of cochlea)) [direct assay: PMID 15461667]
- Anks4b (located in plasma membrane (part of epithelial cell; part of cochlear duct epithelium)) [direct assay: PMID 15461667]
- Anks4b (located in plasma membrane (part of epithelial cell; part of metanephros)) [direct assay: PMID 15461667]
- Anks4b (located in plasma membrane (part of lung; part of epithelial cell)) [direct assay: PMID 15461667]
- Anks4b (located in plasma membrane (part of pancreas; part of epithelial cell)) [direct assay: PMID 15461667]
- Anks4b (located in plasma membrane (part of salivary gland; part of epithelial cell)) [direct assay: PMID 15461667]